A KEGG ortholog group

## Reactions catalysed
* ATP + Acetate + CoA <=> ADP + Acetyl-CoA + Orthophosphate (R00229)
* ATP + Propanoate + CoA <=> ADP + Orthophosphate + Propanoyl-CoA (R00920)

## Pathways
* Glycolysis / Gluconeogenesis (map00010)
* Pyruvate metabolism (map00620)
* Propanoate metabolism (map00640)
* Metabolic pathways (map01100)
* Microbial metabolism in diverse environments (map01120)

## Functional classification
* KEGG Orthology (KO) > Brite Hierarchies > Protein families: metabolism > Lipid biosynthesis proteins
* Enzymes > 6. Ligases > 6.2  Forming carbon-sulfur bonds > 6.2.1  Acid-thiol ligases > 6.2.1.13  acetate---CoA ligase (ADP-forming)
* Lipid biosynthesis proteins > Acyl-CoA ligase > Short/medium chain acyl-CoA ligase

Name of this ortholog: acetate---CoA ligase (ADP-forming) subunit alpha
KEGG ortholog K01905
Symbol: acdA
EC: 6.2.1.13

## Cross-references
* COG: COG1042
* GO: 0043758

## References
* Musfeldt M et al. Acetyl coenzyme A synthetase (ADP forming) from the hyperthermophilic Archaeon pyrococcus furiosus: identification, cloning, separate expression of the encoding genes, acdAI and acdBI, in Escherichia coli, and in vitro reconstitution of the active heterotetrameric enzyme from its recombinant subunits. J Bacteriol 181:5885-8 (1999) doi:10.1128/JB.181.18.5885-5888.1999
